7-Glutarylaminocephalosporanate (cpd11309) in ModelSEED biochemistry

formula C15H16N2O8S, charge -2, mass 384.0; SMILES CC(=O)OCC1=C(C(=O)[O-])N2C(=O)[C@@H](NC(=O)CCCC(=O)[O-])[C@H]2SC1; InChIKey IXUSDMGLUJZNFO-BXUZGUMPSA-L

Synonyms: (6R,7R)-3-[(acetyloxy)methyl]-7-(4-carboxylatobutanamido)-8-oxo-5-thia-1-azabicyclo[4.2.0]oct-2-ene-2-carboxylate; (7R)-7-(4-carboxybutanamido)cephalosporanate; (7R)-7-(4-Carboxybutanamido)cephalosporanate

KEGG C15666; MetaCyc CPD-7270; ChEBI 58693

Formed in:
- H2O2 + 7-(5-Carboxyl-5-oxopentanyl)aminocephalosporinate => H2O + CO2 + 7-Glutarylaminocephalosporanate (rxn05111)
Consumed in:
- H2O + 7-Glutarylaminocephalosporanate <=> H+ + Glutarate + 7-ACA (rxn05112, EC 3.5.1.93)